A compound

Properties
Formula: C10H13NO2
Exact mass: 179.0946
Mol weight: 179.22

Classification
Phytochemical compounds > Alkaloids > Alkaloids derived from lysine > Piperidine alkaloids

This compound is Fusaric acid.
KEGG compound C10146

Cross-references
CAS: 536-69-6
PubChem: 12332
ChEBI: 5199
KNApSAcK: C00002040
PDB-CCD: CQV[PDBj]
J-GLOBAL: J12.987I
